lacidipine
Homo sapiens, Comparative Toxicogenomics Database, MeSH C060285

Lacidipine results in increased activity of protein:
- AR, ESR1, NR1H4, PPARD, PPARG, VDR (PMID 25257666)

Interactions in context:
- lacidipine inhibits the reaction [Chenodeoxycholic Acid promotes the reaction [NCOA2 protein modified form binds to NR1H4 protein]] (PMID 27773686)
- lacidipine inhibits the reaction [Chenodeoxycholic Acid results in increased activity of NR1H4 protein] (PMID 25257666)
- lacidipine inhibits the reaction [pregna-4,17-diene-3,16-dione results in decreased activity of NR1H4 protein] (PMID 25257666)

Effects on cell and tissue processes:
- lacidipine results in increased positive regulation of cell death, in HEK293 Cells (PMID 25257666)
- lacidipine results in decreased regulation of blood pressure, in Cardiovascular System (PMID 12875478, 8856491)
- lacidipine results in increased regulation of blood pressure, in Cardiovascular System (PMID 17341540)
- lacidipine promotes the reaction [Acetylcholine results in increased vasodilation], in Forearm (PMID 11518845)
- lacidipine promotes the reaction [Bradykinin results in increased vasodilation], in Forearm (PMID 11518845)
